MNXR160367: Delta-6 desaturase (18:0/18:3(6Z,9Z,12Z))(PC sn-2)

Reaction: Phosphatidylcholine(18:0/18:2(9Z,12Z)) (MNXM1093752) + 2 NADH (MNXM10) + 2 Ferricytochrome b5 (MNXM726596) + O2 (MNXM735438) = Phosphatidylcholine(18:0/18:3(6Z,9Z,12Z)) (MNXM1093754) + 2 Ferrocytochrome b5 (MNXM726614) + 2 NAD(+) (MNXM8) + 2 H2O (WATER)
Not balanced or not checked.
Compounds:
- Phosphatidylcholine(18:0/18:2(9Z,12Z)) (MNXM1093752; biggM:pc180182n6)
- NADH (MNXM10; chebi:57945), C21H27N7O14P2, charge -2, SMILES NC(=O)C1=CN([C@@H]2O[C@H](COP(=O)([O-])OP(=O)([O-])OC[C@H]3O[C@@H](N4C=NC5=C4N=CN=C5N)[C@H](O)[C@@H]3O)[C@@H](O)[C@H]2O)C=CC1
- Ferricytochrome b5 (MNXM726596; biggM:ficytb5)
- O2 (MNXM735438; chebi:15379), O2, charge 0, SMILES O=O
- Phosphatidylcholine(18:0/18:3(6Z,9Z,12Z)) (MNXM1093754; biggM:pc180183n6)
- Ferrocytochrome b5 (MNXM726614; biggM:focytb5)
- NAD(+) (MNXM8; chebi:57540), C21H26N7O14P2, charge -1, SMILES NC(=O)C1=CC=C[N+]([C@@H]2O[C@H](COP(=O)([O-])OP(=O)([O-])OC[C@H]3O[C@@H](N4C=NC5=C4N=CN=C5N)[C@H](O)[C@@H]3O)[C@@H](O)[C@H]2O)=C1
- H2O (WATER; mnx:WATER), H2O, charge 0, SMILES [H]O[H]

The same reaction in each source database:
- BiGG PCD6DS_STC_GLNA_sn2_c (Delta-6 desaturase (18:0/18:3(6Z,9Z,12Z))(PC sn-2)): 2 H2O H2O + 2 Nicotinamide adenine dinucleotide + 2 Ferrocytochrome b5 + Phosphatidylcholine(18:0/18:3(6Z,9Z,12Z)) = 2 Nicotinamide adenine dinucleotide - reduced + O2 O2 + 2 Ferricytochrome b5 + Phosphatidylcholine(18:0/18:2(9Z,12Z))
